Pathway figure: Comparison between wild‐type and gas7‐knockout neurons of mitofusin regulation by the PINK1 and parkin‐mediated mitophagy pathway
Paper: Gas7 knockout affects PINK1 expression and mitochondrial dynamics in mouse cortical neurons. Jagannatham Naidu Bhupana, et al. FASEB Bioadv. 2020 Mar;2(3):166-181. PMC7059628, Figure 8
Possible Homo sapiens genes, matched automatically to the figure's text: GAS7, PINK1, MFN1, MFN2, CDK5

Caption: Comparison between wild‐type and gas7‐knockout neurons of mitofusin regulation by the PINK1 and parkin‐mediated mitophagy pathway. Comparison of the mitochondrial distribution between wild‐type and gas7‐knockout neurons and differences in the regulatory pathway, as well as summarized results of biochemical analyses, differences in mitochondrial morphology as observed by microscopy, and metabolic differences for wild‐type and gas7‐knockout mice
